H3-4: pathway-derived functional interactions
Reactome functional interaction network. Organism: Homo sapiens.

- H3-4 acts on [catalysis, shared input] RPS27A, SUMO1, SUMO2, UBA52, UBB, UBC, UBE2I.
- H3-4 acts on [catalysis] EYA1, EYA2.
- H3-4 acts on and is acted on by [catalysis, same complex, shared input] H2AX, H4C1, RAD21, REC8, SMC1A, SMC1B, SMC3, STAG1, STAG2, STAG3, SYCP2, SYCP3.
- H3-4 acts on and is acted on by [catalysis] EYA3.
- H3-4 is acted on by [activation, same complex, shared input] ATRX, DAXX.
- H3-4 is acted on by [activation] MND1, PSMC3IP, RAD51C, TEX15.
- H3-4 is acted on by [catalysis, same complex, shared input] ATR, BRCA1, CHEK2, KAT5.
- H3-4 is acted on by [catalysis] BAZ1B, CTNNB1, LEF1, PPP5C, RNF4, RUVBL1, SMARCA5, TCF7L2, TRRAP.
- H3-4 is functionally linked, without direction, to [same complex, shared input] ABRAXAS1, ACD, APBB1, ATM, BABAM1, BABAM2, BARD1, BRCA2, BRCC3, CDK4, DCLRE1C, DMC1, HERC2, KDM4A, KDM4B, LMNA, LMNB1, MAPK8, MDC1, MRE11, NBN, NEIL3, NSD2, PAXIP1, PIAS4, POT1, RAD50, RAD51, RIF1, RNF168, RNF8, RPA1, RPA2, RPA3, SUN1, SUN2, SYNE1, SYNE2, TERF1, TERF2, TERF2IP, TINF2, TP53BP1, UBE2N, UBE2V2, UIMC1.
- H3-4 is functionally linked, without direction, to [shared input] BLM, H3-3A, MSH4, MSH5, TOP3A, XRCC5, XRCC6.